Pathway figure: Visualization of DEGs involved in the mitogen activated protein kinase (MAPK) signaling pathway
Paper: Comparative Transcriptome Analysis between a Resistant and a Susceptible Wild Tomato Accession in Response to Phytophthora parasitica. Zunaira Afzal Naveed, et al. Int J Mol Sci. 2018 Dec;19(12):3735. PMC6320849, Figure 8
Automatic matches of the figure's words to Homo sapiens gene names (unchecked): MAPK3, MAP2K4, DUSP4, MAPK14, MAPK1, MAP2K5, MAP2K6, MAPK8, MAPK11, MAPK9, CD200, MAP2K7, MAP2K3, MAPK10, MATN3, MAP3K2, MAPK12, MAPK13

Caption: Visualization of DEGs involved in the mitogen activated protein kinase (MAPK) signaling pathway. Each box depicts DEGs from four treatments vs. control comparisons thus divided into four segments, the left half represents Sp-R treatment vs. control with first segment (left) 24 hpi and second 48 hpi. The right half is depicts Sp-S treatment vs. control with first segment (left) 24 hpi and second (right) 48 hpi. White box or no color fill means no DEG was assigned to that KO term. Color gradient represents log2 fold ratios with red representing upregulation and blue representing downregulation in treatments vs. mock samples. White segment in between colors means that term was not differentially expressed in the respective comparison.
